# SCNN1D
Organism: Homo sapiens

Complexes listed under this subunit:
1. SCNN1B-SCNN1G-SCNN1D complex: SCNN1B, SCNN1G, SCNN1D [CORUM, ComplexPortal, PDB; PMID 24043776, 15821171, 16423824, 12136275, 21775436, 14755292; PDB:9blr]
2. Amiloride-sensitive sodium channel complex, delta-alpha-beta-gamma: SCNN1A, SCNN1B, SCNN1G, SCNN1D [ComplexPortal; PMID 24043776, 15821171, 16423824, 12136275, 21775436, 14755292]